BSND: pathway-derived functional interactions
Reactome functional interaction network. Organism: Homo sapiens.

- BSND is functionally linked, without direction, to [same complex] CLCNKA, CLCNKB.